Myo-inositol biosynthesis in Pongo abelii (Sumatran orangutan) (Pongo pygmaeus abelii)

Class: Polyol metabolism

Sub-pathway: myo-inositol from D-glucose 6-phosphate
Step 2 of 2: Inositol monophosphatase 1, gene IMPA1, UniProt Q5R4X0, EC 3.1.3.25, 3.1.3.94
  a myo-inositol phosphate + H2O => myo-inositol + phosphate [RHEA:24056]
  1D-myo-inositol 1-phosphate + H2O => myo-inositol + phosphate [RHEA:27670]
  1D-myo-inositol 2-phosphate + H2O => myo-inositol + phosphate [RHEA:44152]
  1D-myo-inositol 3-phosphate + H2O => myo-inositol + phosphate [RHEA:30739]
  1D-myo-inositol 4-phosphate + H2O => myo-inositol + phosphate [RHEA:30735]
  1D-myo-inositol 5-phosphate + H2O => myo-inositol + phosphate [RHEA:44156]
  1D-myo-inositol 6-phosphate + H2O => myo-inositol + phosphate [RHEA:44160]
  scyllo-inositol 1-phosphate + H2O => scyllo-inositol + phosphate [RHEA:82131]
  alpha-D-galactose 1-phosphate + H2O => D-galactose + phosphate [RHEA:29315]
  alpha-D-glucose 1-phosphate + H2O => D-glucose + phosphate [RHEA:19933]
  D-glucose 6-phosphate + H2O => D-glucose + phosphate [RHEA:16689]
  beta-D-fructose 1-phosphate + H2O => D-fructose + phosphate [RHEA:35603]
  glycerol 2-phosphate + H2O => glycerol + phosphate [RHEA:13105]
  adenosine 2'-phosphate + H2O => adenosine + phosphate [RHEA:37343]
  Cofactors: Mg(2+)
  Regulation: Inhibited by Li(+), Ca(2+) and Mn(2+), but also by Mg(2+) at concentrations above 3 mM.
  Location: Cytoplasm
